triadimefon
Mus musculus, Comparative Toxicogenomics Database, MeSH C032910

Triadimefon results in increased expression of mRNA:
- Apcs, Casp3, Crp, Dnajb4, Dnajb9, Eif4a2, Eif4e, Esr1, Fkbp1a, Fst, H2ax, Hmgcr, Hspa13, Hspa8, Kpna2, Kpnb1, Mt1, Nnmt, Psen1, Psmd11, Ran, Rbbp8, Rnps1, Rpl13a, Sdc1, Sfpq, Ssr3, Stag1, Tmpo, Ubqln2 (PMID 19363144)
- Abcc4, Atg16l2, Cyp2c65, Gadd45b, Gstm3, Ikbke, Meig1, Mt2, Ndrg1, Nebl, Orm2, Orm3, Papss2, Ppp1r42, S100a8, Smpd3 (PMID 23970803)
- CES2, Cyp24a1, Cyp2c55, Cyp2j5, Cyp2j9, Cyp3a11, Fgl1, Gsta2, Gstt1, Hfe, Pcdhgc3, Slco1a4 (PMID 16730040)
- Aacs, Cyp51, Dhcr7, Fdft1, Hmgcs1, Idi1, Mvd, Sqle (PMID 17178688)
- Cyp26a1, Cyp2b10, Cyp3a13 (PMID 19010342)
- Birc5 (PMID 25949234)

Triadimefon affects the expression of mRNA:
- Adgrl2, Ankrd10, Asf1b, B3gnt7, Bloc1s3, Cbx8, Ccne2, Ccng2, Cdc42, Cdx1, Cebpg, Clk1, Cripto, Ctdsp2, Dars1, Ddit4, Eif1, Fdft1, Foxb1, Gbx2, Hes1, Hoxa1, Hps6, Id2, Ier3, Il17rd, Impdh2, Insig1, Irgm1, Jakmip1, Jmjd6, Ldlr, Lrp8, Lsm11, Lss, Luc7l, Mesp2, Mettl16, Mrm1, Msmo1, Nectin2, Nfil3, Otx1, Pdxp, Pim1, Pmaip1, Prpf38b, Rab14, Rgs19, Rsrp1, Skap2, Sox13, Sqle, Srsf11, Tfap2c, Thap11, Thbs2, Tlcd3a, Trim59, Ubc, Utp14b, Wdr46, Zfp322a, Zfp410, Zfp503, Zfp647 (PMID 21195148)

Triadimefon results in decreased expression of mRNA:
- Mir135b, MIR197, Mir205, Mir211, Mir291a, Mir302c, Mir363, Mir380, Mir509, Mir677, Mir687, Mir688, Mir712, Mir758, Mir761, Mir875 (PMID 20175128)
- Abcb4, Baiap2, Casp9, Cblc, Cyp2c29, Cyp2d26, Cyp2e1, Cyp8b1, Gabra2, Gfra1, Hsd17b2, Or13c7, Sec61a1, Tst (PMID 16730040)
- Actb, Adh4, Capn7, H1f0, Hgfac, Hsd3b2, Kat2b, Mrps18b, Nfia, Slc17a2, Stat5b (PMID 19363144)
- Ddx46, Enho, Obp2a, Serpina9 (PMID 23970803)
- Eef1a1, Tuba1a (PMID 27015953)
- Nr1i3 (PMID 25949234)

Triadimefon results in decreased activity of protein:
- Ahr (PMID 30203046)
- Stat5b (PMID 30114225)

Triadimefon results in increased activity of protein:
- Nfe2l2 (PMID 30114225)
- Nr1i3 (PMID 30203046)

Interactions in context:
- NR1H3 gene mutant form inhibits the reaction [triadimefon results in increased expression of BIRC5 mRNA] (PMID 25949234)
- NR1H3 gene mutant form inhibits the reaction [triadimefon results in increased expression of CYP2B10 mRNA] (PMID 25949234)
- NR1H3 gene mutant form inhibits the reaction [triadimefon results in increased expression of CYP3A11 mRNA] (PMID 25949234)
- NR1H3 gene mutant form promotes the reaction [triadimefon results in increased expression of GSTM3 mRNA] (PMID 25949234)
- triadimefon binds to and results in increased activity of NR1I2 protein (PMID 21115097)

Effects on cell and tissue processes:
- triadimefon results in decreased cardiac muscle cell differentiation, in Embryonic Stem Cells, Cells, Cultured (PMID 29337257)
- triadimefon results in increased fat cell differentiation, in 3T3-L1 Cells (PMID 36951524)
- triadimefon results in increased lipid droplet formation, in 3T3-L1 Cells (PMID 36951524)
- triadimefon results in decreased stem cell differentiation, in Embryo, Mammalian, Cell Line, Embryoid Bodies (PMID 32205227)
